Source: MetaCyc pathway diagram

Processes:
1. α-D-glucopyranose 1-phosphate + H+ + dTTP <=> dTDP-α-D-glucose + diphosphate
   catalysed by: MtmD; Gtt; JadQ; glucose-1-phosphate thymidylyltransferase; RmlA; MegL; GerD; NovV; OleS; RfbA; RffH; RfbA (needs or is activated by Mg2+) (inhibited by dTDP-β-L-rhamnose, UDP-D-glucose, dTDP-α-D-glucose, diphosphate); DnmL
2. dTDP-α-D-glucose => H2O + dTDP-4-dehydro-6-deoxy-α-D-glucopyranose
   catalysed by: RmlB; Gdh (needs or is activated by NAD+) (inhibited by dTDP, dTTP); MegM; OleE; DnmM; dTDP-glucose 4,6-dehydratase; dTDP-glucose-4,6-dehydratase; RavE; RfbB (needs or is activated by NAD+) (inhibited by R'C(R)SH, TDP-6-deoxy-D-glucose); Gdh (needs or is activated by NAD+); MtmE; GerE; JadT; NovT; RffG; DesIV
3. NADP+ + dTDP-β-L-rhamnose => H+ + dTDP-4-dehydro-6-deoxy-α-D-glucopyranose + NADPH
   catalysed by: At1g63000

This is the pathway dTDP-L-rhamnose biosynthesis II

Identifier: PWY-3221
